MNXR118917: reaction in the MetaNetX namespace

Reaction: NADH + (3R)-hydroxynonanoyl-CoA + acetyl-CoA + H(+) + H2O2 = (3R)-hydroxy-undecanoyl-CoA + CoA + O2 + NAD(+) + H2O
Mass and charge balanced.
Compounds:
- NADH (MNXM10; chebi:57945), C21H27N7O14P2, charge -2, SMILES NC(=O)C1=CN([C@@H]2O[C@H](COP(=O)([O-])OP(=O)([O-])OC[C@H]3O[C@@H](N4C=NC5=C4N=CN=C5N)[C@H](O)[C@@H]3O)[C@@H](O)[C@H]2O)C=CC1
- (3R)-hydroxynonanoyl-CoA (MNXM1101953; metacycM:CPD-15658), C30H48N7O18P3S, charge -4, SMILES CCCCCC[C@@H](O)CC(=O)SCCNC(=O)CCNC(=O)[C@H](O)C(C)(C)COP(=O)([O-])OP(=O)([O-])OC[C@H]1O[C@@H](N2C=NC3=C2N=CN=C3N)[C@H](O)[C@@H]1OP(=O)([O-])[O-]
- acetyl-CoA (MNXM1104266; chebi:57288), C23H34N7O17P3S, charge -4, SMILES CC(=O)SCCNC(=O)CCNC(=O)[C@H](O)C(C)(C)COP(=O)([O-])OP(=O)([O-])OC[C@H]1O[C@@H](N2C=NC3=C2N=CN=C3N)[C@H](O)[C@@H]1OP(=O)([O-])[O-]
- H(+) (MNXM1; mnx:PROTON), H, charge 1, SMILES [H+]
- H2O2 (MNXM732620; chebi:16240), H2O2, charge 0, SMILES [H]OO[H]
- (3R)-hydroxy-undecanoyl-CoA (MNXM1101961; metacycM:CPD-15657), C32H52N7O18P3S, charge -4, SMILES CCCCCCCC[C@@H](O)CC(=O)SCCNC(=O)CCNC(=O)[C@H](O)C(C)(C)COP(=O)([O-])OP(=O)([O-])OC[C@H]1O[C@@H](N2C=NC3=C2N=CN=C3N)[C@H](O)[C@@H]1OP(=O)([O-])[O-]
- CoA (MNXM727276; chebi:57287), C21H32N7O16P3S, charge -4, SMILES CC(C)(COP(=O)([O-])OP(=O)([O-])OC[C@H]1O[C@@H](N2C=NC3=C2N=CN=C3N)[C@H](O)[C@@H]1OP(=O)([O-])[O-])[C@@H](O)C(=O)NCCC(=O)NCCS
- O2 (MNXM735438; chebi:15379), O2, charge 0, SMILES O=O
- NAD(+) (MNXM8; chebi:57540), C21H26N7O14P2, charge -1, SMILES NC(=O)C1=CC=C[N+]([C@@H]2O[C@H](COP(=O)([O-])OP(=O)([O-])OC[C@H]3O[C@@H](N4C=NC5=C4N=CN=C5N)[C@H](O)[C@@H]3O)[C@@H](O)[C@H]2O)=C1
- H2O (WATER; mnx:WATER), H2O, charge 0, SMILES [H]O[H]

The same reaction in each source database:
- MetaCyc RXN-14779: (3R)-hydroxy-undecanoyl-CoA + coenzyme A + NAD+ + H2O + dioxygen => (3R)-hydroxynonanoyl-CoA + acetyl-CoA + NADH + hydrogen peroxide + H+
- ModelSEED rxn41849: H2O + NAD + O2 + CoA + (3R)-hydroxy-undecanoyl-CoA = NADH + Acetyl-CoA + H2O2 + H+ + (3R)-hydroxy-nonanoyl-CoA
